Organism: Homo sapiens
Source: UniProt family, family

Members (5):
- MIEN1, SELENOH, SELENOT, SELENOV, SELENOW

Category: SelWTH